desisobutyrylciclesonide
Homo sapiens, Comparative Toxicogenomics Database, MeSH C494355

Desisobutyrylciclesonide results in increased activity of protein:
- ABCG2 (PMID 16442095)

Desisobutyrylciclesonide binds to protein:
- NR3C1 (PMID 15824911)

Interactions in context:
- desisobutyrylciclesonide inhibits the reaction [ABCB1 protein results in decreased susceptibility to Doxorubicin] (PMID 16442095)
- desisobutyrylciclesonide inhibits the reaction [ABCB1 protein results in increased export of fluorexon] (PMID 16442095)
- desisobutyrylciclesonide inhibits the reaction [ABCG2 protein results in increased export of Mitoxantrone] (PMID 16442095)
- SLC22A3 protein results in increased susceptibility to [desisobutyrylciclesonide results in decreased transport of Formoterol Fumarate] (PMID 21914487)
